Receptor: EMR2
Organism: Homo sapiens

Ligands in cell-cell communication lists:
1. CD55 (Complement decay-accelerating factor): listed by Ramilowski 2015, iTALK; putative